# Proximal tubules
Organism: Homo sapiens
Source: UniProt tissue, tissue

Members (7):
1. AMN, ENPP6, KCNA10, KCNK5, MUC20, SLC17A3, SLC22A11